MNXR110831: R07124

Reaction: 2-(S-Glutathionyl)acetyl glutathione + H2O = H(+) + glutathione + 2-S-Glutathionyl acetate
Mass and charge balanced.

The same reaction in each source database:
- KEGG R07124: 2-(S-Glutathionyl)acetyl glutathione + H2O <=> 2-S-Glutathionyl acetate + Glutathione
- ModelSEED rxn04927 (R07124): H2O + 2-(S-Glutathionyl)acetyl glutathione = GSH + H+ + 2-S-Glutathionyl acetate
- VMH HMR_7095: Water + 2-(S-Glutathionyl)acetyl glutathione => Reduced glutathione + 2-S-glutathionyl acetate
